Organism: Homo sapiens

Receptors in cell-cell communication lists:
ACVR 1/1B/2/2B: listed by Kirouac 2010

Ligand: inhibin, beta B (INHBB / activin AB beta polypeptide)